Pathway figure: cAMP/PKA/CREB/GLT1 signaling involved in the antidepressant-like effects of phosphodiesterase 4D inhibitor (GEBR-7b) in rats
Paper: cAMP/PKA/CREB/GLT1 signaling involved in the antidepressant-like effects of phosphodiesterase 4D inhibitor (GEBR-7b) in rats. Xu Liu, et al. Neuropsychiatr Dis Treat. 2016;12:219-227. PMC4725689, F4
Text mining of the figure suggests these Homo sapiens genes: APRT, MFAP1, PDE4D, PRKACA, CREB1, CREB3, CREB5, CREB3L1, CREB3L2, CREB3L3, CREB3L4, CREM, ATF1, ATF2, CREBBP, EIF4E, OPN1LW, PAG1, PCBP4, SLC1A2

Caption: Diagram of signaling pathway indicating the possible mechanism by which GEBR-7b reversed CUS-induced depression-like behaviors in rats.Notes: GEBR-7b inhibited the PDE4D activity, and further increased the levels cAMP, PKA, and pCREB, resulting in the upregulation of GLT1 in hippocampus of rats. → indicates activate/induce. →l indicates inhibit/antagonism.Abbreviations: CUS, chronic unpredictable stress; PDE4D, phosphodiesterase 4D; cAMP, cyclic adenosine monophosphate; PKA, protein kinase A; pCREB, phosphorylation of cAMP response element-binding; GLT1, glutamate transporter 1; PKAca, protein kinase A catalytic subunit; CBP, CREB binding protein.
